EC 2.3.2.16: lipid II:glycine glycyltransferase (BRENDA)
Synonyms: FemX
KEGG pathways: Peptidoglycan biosynthesis
MetaCyc pathways: peptidoglycan cross-bridge biosynthesis I (S. aureus); peptidoglycan cross-bridge biosynthesis III (Enterococcus faecalis)
BRENDA pathways: peptidoglycan biosynthesis

Protein in Weissella viridescens: femX (Q9EY50) [Hegde 2001]
Substrates and products in Weissella viridescens: glycyl-tRNA(E.coli) + UDP-MurNAc-Ala-D-Glu-Lys-D-Ala-D-Ala -> tRNA(E.coli) + UDP-MurNAc-Ala-D-Glu-(N6-Gly)Lys-D-Ala-D-Ala (addition of serine and alanine is preferred over glycine) [Hegde 2001]; L-alanyl-tRNA(E.coli) + UDP-MurNAc-Ala-D-Glu-Lys-D-Ala-D-Ala -> tRNA(E.coli) + UDP-MurNAc-Ala-D-Glu-(N6-L-Ala)Lys-D-Ala-D-Ala (addition of serine and alanine is preferred over glycine) [Hegde 2001]; L-seryl-tRNA(E.coli) + UDP-MurNAc-Ala-D-Glu-Lys-D-Ala-D-Ala -> tRNA(E.coli) + UDP-MurNAc-Ala-D-Glu-(N6-L-Ser)Lys-D-Ala-D-Ala (addition of serine and alanine is preferred over glycine) [Hegde 2001]; Assays with mixtures of alanyl-, seryl-, and glycyl-tRNAs result in mixtures of the expected UDP-MurNAc hexapeptides, but no larger species. FemX adds only the first residue of the interchain peptide [Hegde 2001]
Variants in Weissella viridescens: F196L (26% of wild-type activity) [Hegde 2001]; F196Y (87% of wild-type activity) [Hegde 2001]; F305L (16% of wild-type activity) [Hegde 2001]; F305Y (98% of wild-type activity) [Hegde 2001]; G292V (inactive) [Hegde 2001]; G319S (13% of wild-type activity) [Hegde 2001]; G319V (5% of wild-type activity) [Hegde 2001]; K306A (8% of wild-type activity) [Hegde 2001]; K306C (38% of wild-type activity) [Hegde 2001]; K306N (9% of wild-type activity) [Hegde 2001]; K306R (25% of wild-type activity) [Hegde 2001]; P110F (inactive) [Hegde 2001]; P110H (inactive) [Hegde 2001]; Q144E (11% of wild-type activity) [Hegde 2001]; Q144T (79% of wild-type activity) [Hegde 2001]; Q29E (inactive) [Hegde 2001]; Q29T (inactive) [Hegde 2001]; Y216F (41% of wild-type activity) [Hegde 2001]; Y216L (inactive) [Hegde 2001]; Y73F (40% of wild-type activity) [Hegde 2001]; Y73L (40% of wild-type activity) [Hegde 2001]
Subunits in Weissella viridescens: monomer (1 * 39360, calculated) [Hegde 2001]
Molecular weight in Weissella viridescens: 39360 Da (1 * 39360, calculated) [Hegde 2001]; 40000 Da (gel filtration) [Hegde 2001]
Names used in Weissella viridescens: FemX [Hegde 2001]

Protein in Staphylococcus aureus: studied in [Ton-That 1998, Rohrer 2003, Schneider 2004]; femX (P0C1Q0) [Jarick 2018]
Substrates and products in Staphylococcus aureus: glycyl-tRNAGly + N-acetylmuramoyl-L-alanyl-D-isoglutaminyl-L-lysyl-D-alanyl-D-alanine-diphosphoundecaprenyl-N-acetylglucosamine -> tRNAGly + N-acetylmuramoyl-L-alanyl-D-isoglutaminyl-L-lysyl-(N6-glycyl)-D-alanyl-D-alanine-diphosphoundecaprenyl-N-acetylglucosamine (i.e. lipid II. Enzyme uses lipid II exclusively as acceptor) [Schneider 2004]
Function in Staphylococcus aureus: physiological function (surface protein is linked to tri- and monoglycyl cross-bridges of peptidoglycan isolated from femB and femA mutant staphylococci, respectively. No surface protein is found linked directly to the epsilon-amino group of lysyl within the cell wall of a femAX strain) [Ton-That 1998]; physiological function (FemX catalyzes the first step in the synthesis of the pentaglycine interpeptide bridge crosslinking different glycan strands in Staphylococcus aureus. FemX uses MurNAc-L-Ala-D-Glu-L-Lys-D-Ala-D-Ala-diphosphoundecaprenyl-M-acetylglucosamine, i.e. lipid II, exclusively as acceptor for the first glycine residue. Addition of glycine residues 2, 3 and glycine residues 4, 5 is catalyzed by enzymes FemA and FemB, respectively. None of the FemABX enzymes requires the presence of one or two of the other Fem proteins for activity, rather, bridge formation is delayed in an in vitro system when all 3 enzymes are present) [Schneider 2004]; metabolism (kinase Stk and phosphatase Stp modulate cell wall synthesis and cell division at several levels. Enzyme FemB interacts with the eukaryotic-like serine/threonine kinase Stk, but is not phosphorylated by it, while the lipid II:glycine glycyltransferase FemX can be phosphorylated by the Ser/Thr kinase Stk in vitro. The cognate phosphatase Stp dephosphorylates these phosphorylation sites. Stk interacts with FemA/B and other cell wall synthesis and cell division proteins, but Stk does not phosphorylate FemA and FemB. Interaction network of Stk, Stp and FemX/A/B proteins among cell wall synthesis and cell division proteins as determined by bacterial two-hybrid analysis, overview) [Jarick 2018]; physiological function (the bacterial cell envelope is essential for survival and pathogenicity. It forms a barrier against environmental stresses and contributes to virulence and antibiotic resistance. The cell wall of Gram-positive bacteria is composed of a multi-layered mesh of cross-linked peptidoglycan (PGN). PGN consists of chains of repeating disaccharide units comprising N-acetylglucosamine (GlcNAc) and N-acetylmuramic acid (MurNAc). The lactoyl group of MurNAc is supplemented with a penta stem peptide (L-Ala-D-isoGlu-L-Lys-D-Ala-D-Ala). The staphylococcal PGN polysaccharide chains are highly cross-linked via interpeptide bridges of five glycyl residues protruding from the L-lysine of the stem-peptides4. These interpeptide bridges are synthesized by the FemX/A/B enzymes. These non-ribosomal peptidyl-transferases use glycyltRNAs to sequentially add five glycine's to the PGN-lysyl side chain of lipid II. FemX adds the first glycyl unit, FemA the second and third unit, and FemB adds the fourth and fifth glycyl unit to complete the pentaglycine-bridge. Enzyme FemB interacts with the eukaryotic-like serine/threonine kinase Stk, but is not phosphorylated by it. FemA and FemB interact with Stk and with cell wall synthesis enzymes (MurG, Pbp1, Pbp2), Mgt, LytH, RodA, FtsW and cell division proteins (DivIB, DivIC, EzrA). FemA and FemB interact with each other and also form homodimers, which is not the case for FemX. In contrast to FemX, the subsequent enzymes FemA or FemB are non-essential. The essential cell wall synthesis enzyme FemX is a target of Stk and Stp) [Jarick 2018]
Post-translational modification in Staphylococcus aureus: phosphoprotein (the lipid II:glycine glycyltransferase FemX can be phosphorylated by the Ser/Thr kinase Stk in vitro. Mass spectrometric analyses identify Thr32, Thr36 and Ser415 as phosphoacceptors. The cognate phosphatase Stp dephosphorylates these phosphorylation sites. Stp was able to completely dephosphorylate these Stk-mediated phosphorylation sites) [Jarick 2018]
Variants in Staphylococcus aureus: in strains carrying mutations of FemA, femAB, or the femAX genes, the sorting reaction of surface proteins is significantly slowed. Strains carrying mutations in the fem genes display a decreased rate of surface protein precursor cleavage as compared with the wild-type strains, suggesting that the altered cross-bridges slow the anchoring of surface proteins [Ton-That 1998]
Subunits in Staphylococcus aureus: monomer (1 * 48500, calculated) [Rohrer 2003]; homodimer [Jarick 2018]
Molecular weight in Staphylococcus aureus: 48500 Da (1 * 48500, calculated) [Rohrer 2003]; 50000 Da (gel filtration) [Rohrer 2003]
pH optimum in Staphylococcus aureus: 7.5 (assay at) [Jarick 2018]
Temperature optimum in Staphylococcus aureus: 37 °C (assay at) [Jarick 2018]
Cloning in Staphylococcus aureus: expression as His-tagged protein in Escherichia coli [Schneider 2004]; gene femX, recombinant expression of N-terminally polyHis-tagged enzyme FemB in Escherichia coli strain BL21(DE3) [Jarick 2018]
Purification in Staphylococcus aureus: recombinant N-terminally polyHis-tagged enzyme FemX from Escherichia coli strain BL21(DE3) by nickel affinity chromatography, dialysis, and ultrafiltration [Jarick 2018]
Names used in Staphylococcus aureus: FemX [Schneider 2004, Jarick 2018]

Protein in Staphylococcus aureus NewmanHG: femX (P0C1Q0) [Jarick 2018]

References:
[Ton-That 1998] Ton-That, H.; Labischinski, H.; Berger-Bachi, B.; Schneewind, O. Anchor structure of staphylococcal surface proteins. III. Role of the FemA, FemB, and FemX factors in anchoring surface proteins to the bacterial cell wall (1998), J. Biol. Chem., 273, 29143-29149.
[Hegde 2001] Hegde, S.S.; Shrader, T.E. FemABX family members are novel nonribosomal peptidyltransferases and important pathogen-specific drug targets (2001), J. Biol. Chem., 276, 6998-7003.
[Rohrer 2003] Rohrer, S.; Berger-Bachi, B. Application of a bacterial two-hybrid system for the analysis of protein-protein interactions between FemABX family proteins (2003), Microbiology, 149, 2733-2738.
[Schneider 2004] Schneider, T.; Senn, M.M.; Berger-Bachi, B.; Tossi, A.; Sahl, H.G.; Wiedemann, I. In vitro assembly of a complete, pentaglycine interpeptide bridge containing cell wall precursor (lipid II-Gly5) of Staphylococcus aureus (2004), Mol. Microbiol., 53, 675-685.
[Jarick 2018] Jarick, M.; Bertsche, U.; Stahl, M.; Schultz, D.; Methling, K.; Lalk, M.; Stigloher, C.; Steger, M.; Schlosser, A.; Ohlsen, K. The serine/threonine kinase Stk and the phosphatase Stp regulate cell wall synthesis in Staphylococcus aureus (2018), Sci. Rep., 8, 13693 .